Caption: Cardiorenal Syndrome Type 4: Kidney Injury Induces Cardiac Remodeling. Unilateral ureteral obstruction (UUO) in mice, used to model early chronic kidney disease (CKD), triggers cardiac remodeling even in the absence of severe uremia. After 3 weeks, hearts show collagen deposition and increased α-smooth muscle actin (ACTA2), with RNA sequencing revealing 76 differentially expressed genes enriched in inflammatory, proliferative, and apoptotic pathways while suppressing mitochondrial metabolism. Larger animal studies corroborate these findings, demonstrating that renal injury drives myocardial transcriptomic reprogramming and progressive CRS within the broader CRS spectrum. Abbreviations: UUO, unilateral ureteral obstruction; CKD, chronic kidney disease; CRS, cardiorenal syndrome; ACTA2, actin alpha 2 (smooth muscle actin); Cardiac RNA-seq in UUO mice (GEO: GSE235751)
Paper: Genomics and Multi-Omics Perspectives on the Pathogenesis of Cardiorenal Syndrome. Song Peng Ang, et al. Genes (Basel). 2025 Nov;16(11). PMC12652397, F3
Pathway figure: Cardiorenal Syndrome Type 4: Kidney Injury Induces Cardiac Remodeling
